Gpr62 (MGI:MGI:3525078)
Organism: Mus musculus
Type: Gene Ontology causal activity model

Other statements:
- Gpr62 (part of signaling receptor complex) [sequence orthology: PMID 23382219]